Possible Homo sapiens genes, matched automatically to the figure's text: IGF1, RHOA, RAC1

Caption: Vascular smooth muscle cells mechanotransduction mechanisms in stretch-dependent interconnected signalling. Mechanical stretch signals are sensed by a variety of membrane mechanoreceptors, including transmembrane molecules such as integrin [,], notch [,], luminal structures such as ion channel (K+ and Ca2+) [] and tyrosine-protein kinase []. Transmembrane integrins bind to specific ECM protein and associate with a variety of FAK proteins to trigger downstream RhoA/ROCK signalling cascades [], and regulate the migration of SMC. Activated integrins also can lead to integrin-dependent activation of MAPKs via FAK through integrin-dependent Src-Ras-MEK1/2 activation []. In addition, integrin-dependent MAPKs (ERK1/2) activation mechanism involves Rho GTPase (RhoA, Rac1) [,,]. Ultimately, integrin-dependent MAPKs pathway mechanically leads to activation of transcription factor NF-κB and p53 [,,]. Thereby, integrin MAPK signalling pathway is a critical signal pathway for SMC proliferation and apoptosis under mechanical stimulation. Furthermore, tyrosine-protein kinase receptor and ion channel regulate the SMC proliferation and apoptosis through PI3K/Akt and ERK signal pathway [,,]. ECM, extracellular matrix; FA, focal adhesion; FAK, focal adhesion kinase; c-Src, tyrosine-protein kinase; MAPKs, mitogen-activated protein kinases; ERK, extracellular signal-regulated kinase; Shc, SH2-combining adaptor protein; Ras, small GTPase; Rho, small GTPase related to Ras; NF-κB, nuclear factor-kappaB; IκB, IkappaB; PI3K, phosphatidylinositol-3-kinase; Akt, protein kinase B.
Paper: Biomechanical regulation of vascular smooth muscle cell functions: from in vitro to in vivo understanding. Juhui Qiu, et al. J R Soc Interface. 2014 Jan 6;11(90):20130852. PMC3836323, F2
Pathway figure: Vascular smooth muscle cells mechanotransduction mechanisms in stretch-dependent interconnected signalling
